A biochemical reaction

[Equation]
Acetyl-CoA + 1-Organyl-2-lyso-sn-glycero-3-phosphocholine <=> CoA + 2-Acetyl-1-alkyl-sn-glycero-3-phosphocholine

[Compounds]
- CoA (C00010, C21H36N7O16P3S)
- Acetyl-CoA (C00024, C23H38N7O17P3S)
- 1-Organyl-2-lyso-sn-glycero-3-phosphocholine (C04317, C8H20NO6PR)
- 2-Acetyl-1-alkyl-sn-glycero-3-phosphocholine (C04598, C10H22NO7PR)

[Substrate-product pairs]
- CoA / Acetyl-CoA (RC00004)
- 1-Organyl-2-lyso-sn-glycero-3-phosphocholine / 2-Acetyl-1-alkyl-sn-glycero-3-phosphocholine (RC00037)

[Pathways]
- Ether lipid metabolism (map00565)
- Metabolic pathways (map01100)

The reaction described above: acetyl-CoA:1-alkyl-sn-glycero-3-phosphocholine 2-O-acetyltransferase
KEGG reaction R03437

[Enzymes]
- 1-alkylglycerophosphocholine O-acetyltransferase (EC 2.3.1.67)

[Orthologs]
- lysophosphatidylcholine acyltransferase / lyso-PAF acetyltransferase (LPCAT1_2, K13510): human LPCAT2, LPCAT1; Arabidopsis AT1G80950, AT2G45670
- lysophospholipid acyltransferase (LPCAT4, AGPAT7, K13512): human LPCAT4
- lysophospholipid acyltransferase (LPT1, ALE1, K13519): budding yeast ALE1; Arabidopsis LPLAT1, LPLAT2

[Cross-references]
- RHEA: 18464
